# Versiconal
KEGG compound C20507

Properties
  Formula: C18H14O8
  Exact mass: 358.0689
  Mol weight: 358.30

Reactions
  Versiconol + NADP+ <=> Versiconal + NADPH + H+ (R10400, EC 1.1.1.353)
  Versiconal hemiacetal acetate + H2O <=> Versiconal + Acetate (R10401, EC 3.1.1.94)
  Versiconal <=> Versicolorin B + H2O (R10402, EC 4.2.1.143)

Pathways
  Aflatoxin biosynthesis (map00254)
  Metabolic pathways (map01100)
  Biosynthesis of secondary metabolites (map01110)

Modules
  Aflatoxin biosynthesis, malonyl-CoA => aflatoxin B1 (M00937)

Cross-references
  PubChem: 172232256
